prox3 (ZFIN:ZDB-GENE-050107-3)
GO-CAM causal activity model. Organism: Danio rerio.

Annotated activities:
- prox3 acts causally upstream of or within not lymphangiogenesis [PMID 22216143]
- prox3 acts causally upstream of or within lymphangiogenesis [PMID 20976189]